Organism: Homo sapiens

Regulation collected from pathway and interaction resources:
1. MAP3K14 (Mitogen-activated protein kinase kinase kinase 14) acts on [this gene product] [PhosphoPoint, SPIKE; PMID 14743216, 17145710]
2. AR (Androgen receptor) regulates transcription of [this gene product] [HTRIdb; PMID 20610535]
3. Binding partners, no direction known: C1D [HINT, IntAct; PMID 17412707, 33961781]; CHPF [HPRD, SPIKE; PMID 15231747]; CIB1 [HPRD, SPIKE; PMID 15231747, 17145710]; DIS3 [HINT, HPRD, IntAct, Lit-BM-17, SPIKE; PMID 20531386, 21255825, 23756462, 15231747]; DXO [HPRD, SPIKE; PMID 15231747]; EIF3M [HPRD, SPIKE; PMID 15231747]; EXOSC1 [HINT, IntAct; PMID 11812149, 21255825, 25043052, 26496610, 33961781]; [this gene product] [HINT, HPRD, Lit-BM-17; PMID 21255825, 21705430, 15231747]; EXOSC4 [HINT, HPRD, IntAct, Lit-BM-17, SPIKE; PMID 20531386, 21255825, 26496610, 33961781, 15231747, 17145710]; EXOSC5 [HINT, HPRD, IntAct, Lit-BM-17, SPIKE; PMID 11812149, 21255825, 26496610, 33961781, 15231747, 17145710]; EXOSC6 [HINT, HPRD, Lit-BM-17; PMID 21255825, 29906447, 15231747]; EXOSC7 [HINT, HPRD, IntAct, Lit-BM-17, SPIKE; PMID 11812149, 21255825, 33961781, 15231747, 26186194, 17145710]; EXOSC8 [HINT, HPRD, IntAct, Lit-BM-17, SPIKE; PMID 21255825, 29906447, 33961781, 15231747, 26186194, 17145710]; FERMT3 [HPRD, SPIKE; PMID 15231747]; LSM2 [HPRD, SPIKE; PMID 15231747, 17145710]; MPHOSPH6 [HINT, HPRD, IntAct, SPIKE; PMID 16396833, 17412707, 33961781, 15231747, 17145710]; NAA38 [HPRD, SPIKE; PMID 15231747, 17145710]; NOMO1 [HPRD, SPIKE; PMID 15231747, 16713569]; PALS2 [HPRD, SPIKE; PMID 15231747]; PTGES2 [HPRD, SPIKE; PMID 15231747]; RPE [HPRD, SPIKE; PMID 15231747, 17145710]; RUVBL2 [HPRD, SPIKE; PMID 15231747, 17145710]; SCRIB [HPRD, SPIKE; PMID 15231747, 17145710]; SCRIB [HPRD, SPIKE; PMID 15231747, 17145710]; SKIC2 [HPRD, SPIKE; PMID 15231747, 17145710]; SSRP1 [HPRD, SPIKE; PMID 15231747, 17145710]; TARDBP [HPRD, SPIKE; PMID 15231747, 17145710]; TOX4 [HPRD, SPIKE; PMID 15231747, 16713569]; UPF2 [HPRD, Lit-BM-17, SPIKE; PMID 15231747, 14527413]; USP21 [HPRD, SPIKE; PMID 15231747, 17145710]
4. Binding partners, no direction known: XRN2 [HPRD, SPIKE; PMID 15231747, 17145710]

Intercellular roles and location: intracellular

Target: EXOSC10
Identifier: Q01780
Protein name: Exosome complex component 10